PRKAB1: pathway-derived functional interactions
Reactome functional interaction network. Organism: Homo sapiens.

PRKAB1 acts on [catalysis, same complex, shared input] ATG101, ATG13, RB1CC1, ULK1.
PRKAB1 acts on [catalysis, same complex] PRKAA2.
PRKAB1 acts on [catalysis] AMBRA1, ATG14, BECN1, DYNLL1, DYNLL2, HSPA8, LAMTOR1, LAMTOR2, LAMTOR3, LAMTOR4, LAMTOR5, MLST8, MTOR, PIK3C3, PIK3R4, PLIN2, PLIN3, PPARGC1A, RHEB, RPTOR, RRAGA, RRAGB, RRAGC, RRAGD, SLC38A9, TBC1D1, TSC1, TSC2.
PRKAB1 acts on and is acted on by [catalysis, expression control] TP53.
PRKAB1 is acted on by [catalysis] CAB39, CAB39L, CAMKK2, PPM1A, STK11, STRADA, STRADB.
PRKAB1 is functionally linked, without direction, to [catalysis, inhibition] MAPT.
PRKAB1 is functionally linked, without direction, to [same complex, shared input] SESN1, SESN2.
PRKAB1 is functionally linked, without direction, to [same complex] PRKAA1, PRKAG1, PRKAG2, PRKAG3.
PRKAB1 is functionally linked, without direction, to [same reaction] CALM3.